RNA Polymerase II Transcription Elongation

Organism: Homo sapiens
Source: Reactome R-HSA-75955; GO: transcription elongation by RNA polymerase II (GO:0006368)

Part of: RNA Polymerase II Transcription
Contains the pathways:
- Formation of the Early Elongation Complex
- Formation of RNA Pol II elongation complex

The mechanisms governing the process of elongation during eukaryotic mRNA synthesis are being unraveled by recent studies. These studies have led to the expected discovery of a diverse collection of transcription factors that directly regulate the activities of RNA Polymerase II and unexpected discovery of roles for many elongation factors in other basic processes like DNA repair, recombination, etc. The transcription machinery and structural features of the major RNA polymerases are conserved across species. The genes active during elongation fall under different classes like, housekeeping, cell-cycle regulated, development and differentiation specific genes etc. The list of genes involved in elongation has been growing in recent times, and include: -TFIIS,DSIF, NELF, P-Tefb etc. that are involved in drug induced or sequence-dependent arrest - TFIIF, ELL, elongin, elongator etc. that are involved in increasing the catalytic rate of elongation by altering the Km and/or the Vmax of Pol II -FACT, Paf1 and other factors that are involved chromatin modification - DNA repair proteins, RNA processing and export factors, the 19S proteasome and a host of other factors like Spt5-Spt5, Paf1, and NELF complexes, FCP1P etc. (Arndt and Kane, 2003). Elongation also represents processive phase of transcription in which the activities of several mRNA processing factors are coupled to transcription through their binding to RNA polymerase (Pol II). One of the key events that enables this interaction is the differential phosphorylation of Pol II CTD. Phosphorylation pattern of CTD changes during transcription, most significantly at the beginning and during elongation process. TFIIH-dependent Ser5 phosphorylation is observed primarily at promoter regions while P-Tefb mediated Ser2 phosphorylation is seen mainly in the coding regions, during elongation. Experimental evidence suggests a dynamic association of RNA processing factors with differently modified forms of the polymerase during the transcription cycle. (Komarnitsky et al., 2000). [Komarnitsky et al 2000, Arndt & Kane 2003, Shilatifard et al 2003]
PMID: 12676794, 11018013, 14550628

Steps in order:

(1) Addition of nucleotides leads to transcript elongation
High-resolution structures of free, catalytically active yeast Pol II and of an elongating form reveal that Pol II elongation complex includes features like:
- RNA-DNA hybrid, an unwound template ahead of 3'-OH terminus of growing transcript and an exit groove at the base of the CTD, possibly for dynamic interaction of processing and transcriptional factors.
- a cleft or channel created by Rpb1 and Rpb2 subunits to accommodate DNA template, extending to Mg2+ ion located deep in the enzyme core
-a 50 kDa "clamp" with open confirmation in free polymerase, allowing entry of DNA strands but closed in the processive elongation phase.
The clamp is composed of portions of Rpb1,Rpb2 and Rpb3 , five loops or "switches" that change from unfolded to well-folded structures stabilizing the elongation complex, and a long "bridging helix" that emanates from Rpb1 subunit, crossing near the Mg2+ ion. The bridging helix is thought to "bend" to push on the base pair at the 3'-end of RNA-DNA hybrid like a ratchet, translocating Pol II along the DNA (Cramer et al.,2001; Gnatt et al.,2001).In addition to its dynamic biochemical potential, Pol II possess a repertoire of functions to serve as a critical platform of recruiting and coordinating the actions of a host of additional enzyme and proteins involved in various pathways.
NTP(4-) + Elongation complex -> TFIIH + Processive elongation complex
Compartment: nucleoplasm
Where:
  NTP(4-) = nucleoside 5'-triphoshate(4-)
  Elongation complex = complex of TFIIH, SUPT6H, FACT complex, Early elongation complex with hyperphosphorylated Pol II CTD, TCEA1, Elongin Complex, IWS1, PAF1C
  TFIIH = complex of GTF2H2, GTF2H5, ERCC2, ERCC3, GTF2H4, CAK, GTF2H1, GTF2H3
  CAK = complex of CDK7, MNAT1, CCNH
  FACT complex = complex of SUPT16H, SSRP1
  Early elongation complex with hyperphosphorylated Pol II CTD = complex of MLLT3, EAF1, template:capped transcript hybrid, ELL, CTDP1, AFF4, NELF complex, EAF2, MLLT1, RNA Polymerase II holoenzyme complex (hyperphosphorylated):TFIIF complex, DSIF complex, P-TEFb complex
  NELF complex = complex of NELFB, NELFA, NELFE, NELFCD
  RNA Polymerase II holoenzyme complex (hyperphosphorylated):TFIIF complex = complex of p-POLR2, TFIIF
  p-POLR2 = complex of POLR2J, POLR2G, POLR2H, POLR2E, POLR2L, POLR2B, POLR2K, POLR2I, POLR2D, p-S2,S5(CTD)-POLR2A, POLR2F, POLR2C
  p-S2,S5(CTD)-POLR2A: with O-phospho-L-serine at 1843, O-phospho-L-serine at 1847, O-phospho-L-serine at 1850, O-phospho-L-serine at 1857, O-phospho-L-serine at 1861, O-phospho-L-serine at 1864, O-phospho-L-serine at 1868, O-phospho-L-serine at 1871, O-phospho-L-serine at 1875, O-phospho-L-serine at 1878, O-phospho-L-serine at 1882, O-phospho-L-serine at 1889, O-phospho-L-serine at 1892, O-phospho-L-serine at 1896, O-phospho-L-serine at 1899, O-phospho-L-serine at 1906, O-phospho-L-serine at 1910, O-phospho-L-serine at 1913, O-phospho-L-serine at 1917, O-phospho-L-serine at 1920, O-phospho-L-serine at 1924, O-phospho-L-serine at 1927, O-phospho-L-serine at 1931, O-phospho-L-serine at 1934
  TFIIF = complex of GTF2F2, GTF2F1
  DSIF complex = complex of SUPT4H1, p-SUPT5H
  p-SUPT5H: with phosphorylated residue
  P-TEFb complex = complex of CDK9, CCNT1,CCNT2,CCNK
  CCNT1,CCNT2,CCNK = any of CCNK, CCNT1, CCNT2
  Elongin Complex = complex of Elongin B:C complex, Elongin A
  Elongin B:C complex = complex of EloB, EloC
  Elongin A = any of EloA, TCEB3B (ELOA2)
  PAF1C = complex of PAF1, RTF1, CDC73, CTR9, WDR61 (SKIC8), LEO1
  Processive elongation complex = complex of MLLT3, EAF1, ELL, FACT complex, TCEA1, Elongin Complex, NELF complex, EAF2, RNA Polymerase II holoenzyme complex (hyperphosphorylated):TFIIF complex, IWS1, P-TEFb complex, PAF1C, NTP(4-), SUPT6H, Elongating transcript in processive Pol II mediated elongation, CTDP1, AFF4, MLLT1, DSIF complex
PMID: 11313498, 11313499
Follows, from another pathway: Recruitment of elongation factors to form elongation complex (in Formation of RNA Pol II elongation complex)
Leads to: step 2
Leads on, in another pathway, to: Elongating transcript encounters a lesion in the template (in RNA Polymerase II Pre-transcription Events); 7-14 nt. Backtracking of Pol II complex on the template leading to elongation arrest (in RNA Polymerase II Pre-transcription Events); 2-4 nt.backtracking of Pol II complex on the template leading to elongation pausing (in RNA Polymerase II Pre-transcription Events)

(2) Pol II elongation complex moves on the template as transcript elongates
At the beginning of this reaction, 1 molecule of 'Processive elongation complex', and 1 molecule of 'NTP' are present. At the end of this reaction, 1 molecule of 'Elongation complex prior to separation', and 1 molecule of 'NTP' are present.
This reaction takes place in the 'nucleus'.
NTP(4-) + Processive elongation complex -> NTP(4-) + Elongation complex prior to separation
Compartment: nucleoplasm
Where:
  Elongation complex prior to separation = complex of MLLT3, EAF1, ELL, FACT complex, TCEA1, Elongin Complex, NELF complex, EAF2, RNA Polymerase II holoenzyme complex (hyperphosphorylated):TFIIF complex, IWS1, P-TEFb complex, PAF1C, NTP(4-), SUPT6H, Elongating transcript prior to separation, CTDP1, AFF4, MLLT1, DSIF complex
PMID: 12676794
Follows, from another pathway: Resumption of elongation after recovery from pausing (in RNA Polymerase II Pre-transcription Events); TFIIS-mediated recovery of elongation from arrest (in RNA Polymerase II Pre-transcription Events)
Leads to: step 3

(3) Separation of elongating transcript from template
At the beginning of this reaction, 1 molecule of 'Elongation complex prior to separation' is present. At the end of this reaction, 1 molecule of 'Elongation complex with separated and uncleaved transcript' is present.
This reaction takes place in the 'nucleus'.
Elongation complex prior to separation -> Elongation complex with separated and uncleaved transcript
Compartment: nucleoplasm
Where:
  Elongation complex with separated and uncleaved transcript = complex of MLLT3, EAF1, ELL, FACT complex, TCEA1, Elongin Complex, NELF complex, EAF2, RNA Polymerase II holoenzyme complex (hyperphosphorylated):TFIIF complex, IWS1, P-TEFb complex, PAF1C, NTP(4-), SUPT6H, CTDP1, AFF4, MLLT1, DSIF complex, Elongating transcript prior to cleavage
PMID: 12676794

Members (sub-pathways included) (58): AFF4, CCNH, CCNK, CCNT1, CCNT2, CDC73, CDK7, CDK9, CTDP1, CTR9, EAF1, EAF2, ELL, ELOA, ELOA2, ELOB, ELOC, ERCC2, ERCC3, GTF2F1, GTF2F2, GTF2H1, GTF2H2, GTF2H3, GTF2H4, GTF2H5, IWS1, LEO1, MLLT1, MLLT3, MNAT1, NCBP1, NCBP2, NELFA, NELFB, NELFCD, NELFE, PAF1, POLR2A, POLR2B, POLR2C, POLR2D, POLR2E, POLR2F, POLR2G, POLR2H, POLR2I, POLR2J, POLR2K, POLR2L, RTF1, SKIC8, SSRP1, SUPT16H, SUPT4H1, SUPT5H, SUPT6H, TCEA1